MNXR175300: alpha-L-fucoside fucohydrolase

Reaction: alpha-L-fucose (MNXM1364298) + Alcohols (MNXM491162) = an alpha-L-fucoside (MNXM8288) + H2O (WATER)
Not balanced or not checked.
EC numbers: 3.2.1.51 (alpha-L-fucosidase)

The same reaction in each source database:
- ModelSEED rxn19147 (alpha-L-fucoside fucohydrolase; ALPHA-L-FUCOSIDASE-RXN.c; alpha-L-fucosidase; alpha-fucosidase): H2O + alpha-L-Fucoside = L-Fucose + Alcohols
- ModelSEED rxn45050: H2O + alpha-L-Fucoside = L-Fucose + Alcohols
